Curated chemical-gene interactions, Comparative Toxicogenomics Database
Organism: Mus musculus

The compound results in increased activity of protein:
- Cyp2e1 (PMID 15998439)

Interactions in context:
- the compound inhibits the reaction [Tetracycline results in decreased expression of ACADL mRNA] (PMID 19427351)
- the compound inhibits the reaction [Cisplatin results in decreased activity of CAT protein] (PMID 18956176)
- the compound inhibits the reaction [lipopolysaccharide, Escherichia coli O111 B4 results in decreased phosphorylation of CHUK protein] (PMID 38735591)
- the compound inhibits the reaction [Tetracycline results in decreased expression of CYP2E1 mRNA] (PMID 19427351)
- the compound inhibits the reaction [Tetracycline results in decreased expression of CYP4A12B mRNA] (PMID 19427351)
- the compound inhibits the reaction [Carbon Tetrachloride results in increased activity of GPT protein] (PMID 15730626)
- the compound inhibits the reaction [Tetradecanoylphorbol Acetate results in increased expression of HRAS mRNA] (PMID 17106253)
- the compound inhibits the reaction [lipopolysaccharide, Escherichia coli O111 B4 results in increased expression of ICAM1 mRNA] (PMID 38735591)
- the compound inhibits the reaction [lipopolysaccharide, Escherichia coli O111 B4 results in increased expression of IL1B mRNA] (PMID 38735591)
- [the compound binds to MYD88 protein] inhibits the reaction [lipopolysaccharide, Escherichia coli O111 B4 results in increased secretion of IL6 protein] (PMID 38735591)
- the compound inhibits the reaction [lipopolysaccharide, Escherichia coli O111 B4 results in increased expression of and results in increased secretion of IL6 protein] (PMID 38735591)
- the compound inhibits the reaction [lipopolysaccharide, Escherichia coli O111 B4 results in increased expression of IL6 mRNA] (PMID 38735591)
- the compound inhibits the reaction [Cisplatin results in increased phosphorylation of MAPK1 protein] (PMID 18956176)
- the compound inhibits the reaction [lipopolysaccharide, Escherichia coli O111 B4 results in increased phosphorylation of MAPK1 protein] (PMID 38735591)
- the compound inhibits the reaction [lipopolysaccharide, Escherichia coli O111 B4 results in increased phosphorylation of MAPK11 protein] (PMID 38735591)
- the compound inhibits the reaction [lipopolysaccharide, Escherichia coli O111 B4 results in increased phosphorylation of MAPK12 protein] (PMID 38735591)
- the compound inhibits the reaction [lipopolysaccharide, Escherichia coli O111 B4 results in increased phosphorylation of MAPK13 protein] (PMID 38735591)
- the compound inhibits the reaction [lipopolysaccharide, Escherichia coli O111 B4 results in increased phosphorylation of MAPK14 protein] (PMID 38735591)
- the compound inhibits the reaction [Cisplatin results in increased phosphorylation of MAPK3 protein] (PMID 18956176)
- the compound inhibits the reaction [lipopolysaccharide, Escherichia coli O111 B4 results in increased phosphorylation of MAPK3 protein] (PMID 38735591)
- the compound inhibits the reaction [lipopolysaccharide, Escherichia coli O111 B4 results in increased phosphorylation of MAPK8 protein] (PMID 38735591)
- the compound inhibits the reaction [Tetradecanoylphorbol Acetate results in increased expression of MYC mRNA] (PMID 17106253)
- the compound inhibits the reaction [lipopolysaccharide, Escherichia coli O111 B4 promotes the reaction [MYD88 protein binds to TLR4 protein]] (PMID 38735591)
- the compound inhibits the reaction [lipopolysaccharide, Escherichia coli O111 B4 results in increased phosphorylation of NFKBIA protein] (PMID 38735591)
- the compound inhibits the reaction [Cisplatin results in increased expression of NOS2 protein] (PMID 18956176)
- the compound inhibits the reaction [Tetracycline results in decreased expression of PPARA mRNA] (PMID 19427351)
- the compound inhibits the reaction [Tetradecanoylphorbol Acetate results in increased expression of PRKCA mRNA] (PMID 17106253)
- the compound inhibits the reaction [lipopolysaccharide, Escherichia coli O111 B4 results in increased expression of and results in increased localization of RELA protein] (PMID 38735591)
- the compound inhibits the reaction [lipopolysaccharide, Escherichia coli O111 B4 results in increased phosphorylation of RELA protein] (PMID 38735591)
- the compound inhibits the reaction [Carbon Tetrachloride results in increased expression of TGFB1 protein] (PMID 15730626)
- the compound inhibits the reaction [Dimethylnitrosamine results in increased expression of TGFB1 mRNA] (PMID 16603200)
- the compound inhibits the reaction [Dimethylnitrosamine results in increased expression of TIMP1 mRNA] (PMID 16603200)
- the compound inhibits the reaction [Carbon Tetrachloride results in increased expression of TNF protein] (PMID 15730626)
- the compound inhibits the reaction [lipopolysaccharide, Escherichia coli O111 B4 results in increased expression of and results in increased secretion of TNF protein] (PMID 38735591)
- the compound inhibits the reaction [lipopolysaccharide, Escherichia coli O111 B4 results in increased expression of TNF mRNA] (PMID 38735591)

Compound: bicyclol (MeSH C477843)
